Transport reactions in Haemonchus contortus (part 15 of 17)
Subsystem of Haecon_GEMv05, a genome-scale metabolic model of Haemonchus contortus. It holds 3575 reactions and 234 genes.

3028. Transport of 2-Methoxyestrone, Extracellular (MAR11763)
   2-methoxyestrone [cytosol] + ATP [cytosol] + H2O [cytosol] => ADP [cytosol] + H+ [cytosol] + Pi [cytosol] + 2-methoxyestrone [extracellular]
   Genes: V3C99_006669 or V3C99_010198
   Evidence: PMID 15290871

3029. Transport of 2-Methoxyestradiol-17Beta, Extracellular (MAR11764)
   2-methoxyestradiol-17beta [cytosol] + ATP [cytosol] + H2O [cytosol] => ADP [cytosol] + H+ [cytosol] + Pi [cytosol] + 2-methoxyestradiol-17beta [extracellular]
   Genes: V3C99_006669 or V3C99_010198
   Evidence: PMID 15290871

3030. Transport of 21-Hydroxyallopregnanolone, Extracellular (MAR11765)
   21-hydroxyallopregnanolone [cytosol] + ATP [cytosol] + H2O [cytosol] => ADP [cytosol] + H+ [cytosol] + Pi [cytosol] + 21-hydroxyallopregnanolone [extracellular]
   Genes: V3C99_006669 or V3C99_010198
   Evidence: PMID 15290871

3031. Transport of 11-Deoxycortisol, Extracellular (MAR11766)
   11-deoxycortisol [cytosol] + ATP [cytosol] + H2O [cytosol] => ADP [cytosol] + H+ [cytosol] + Pi [cytosol] + 11-deoxycortisol [extracellular]
   Genes: V3C99_006669 or V3C99_010198
   Evidence: PMID 15290871

3032. Transport of 11-Deoxycorticosterone, Extracellular (MAR11767)
   11-deoxycorticosterone [cytosol] + ATP [cytosol] + H2O [cytosol] => ADP [cytosol] + H+ [cytosol] + Pi [cytosol] + 11-deoxycorticosterone [extracellular]
   Genes: V3C99_006669 or V3C99_010198
   Evidence: PMID 15290871

3033. Transport of Pregnenolone, Extracellular (MAR11768)
   ATP [cytosol] + H2O [cytosol] + pregnenolone [cytosol] => ADP [cytosol] + H+ [cytosol] + Pi [cytosol] + pregnenolone [extracellular]
   Genes: V3C99_006669 or V3C99_010198
   Evidence: PMID 15290871

3034. Transport of Allopregnanolone, Extracellular (MAR11769)
   allopregnanolone [cytosol] + ATP [cytosol] + H2O [cytosol] => ADP [cytosol] + H+ [cytosol] + Pi [cytosol] + allopregnanolone [extracellular]
   Genes: V3C99_006669 or V3C99_010198
   Evidence: PMID 15290871

3035. Transport of 17Alpha-Hydroxyprogesterone, Extracellular (MAR11770)
   17alpha-hydroxyprogesterone [cytosol] + ATP [cytosol] + H2O [cytosol] => ADP [cytosol] + H+ [cytosol] + Pi [cytosol] + 17alpha-hydroxyprogesterone [extracellular]
   Genes: V3C99_006669 or V3C99_010198
   Evidence: PMID 15290871

3036. Transport of 17Alpha-Hydroxypregnenolone, Extracellular (MAR11771)
   17alpha-hydroxypregnenolone [cytosol] + ATP [cytosol] + H2O [cytosol] => ADP [cytosol] + H+ [cytosol] + Pi [cytosol] + 17alpha-hydroxypregnenolone [extracellular]
   Genes: V3C99_006669 or V3C99_010198
   Evidence: PMID 15290871

3037. Transport of 5Alpha-Pregnane-3, 20-Dione, Extracellular (MAR11772)
   5alpha-pregnane-3,20-dione [cytosol] + ATP [cytosol] + H2O [cytosol] => ADP [cytosol] + H+ [cytosol] + Pi [cytosol] + 5alpha-pregnane-3,20-dione [extracellular]
   Genes: V3C99_006669 or V3C99_010198
   Evidence: PMID 15290871

3038. Transport of Pregnenolone Sulfate, Extracellular (MAR11773)
   ATP [cytosol] + H2O [cytosol] + pregnenolone sulfate [cytosol] => ADP [cytosol] + H+ [cytosol] + Pi [cytosol] + pregnenolone sulfate [extracellular]
   Genes: V3C99_006669 or V3C99_010198
   Evidence: PMID 15290871

3039. Transport of 17Alpha-Hydroxypregnenolone Sulfate, Extracellular (MAR11774)
   17alpha-hydroxypregnenolone sulfate [cytosol] + ATP [cytosol] + H2O [cytosol] => ADP [cytosol] + H+ [cytosol] + Pi [cytosol] + 17alpha-hydroxypregnenolone sulfate [extracellular]
   Genes: V3C99_006669 or V3C99_010198
   Evidence: PMID 15290871

3040. Transport (ATP-Dependent) into Extracellular Space (MAR11778), EC 3.6.3.44
   4-hydroxy-2-nonenal [cytosol] + ATP [cytosol] + H2O [cytosol] => ADP [cytosol] + H+ [cytosol] + Pi [cytosol] + 4-hydroxy-2-nonenal [extracellular]
   Genes: V3C99_017265
   Evidence: PMID 17121932

3041. Transport by Monocarboxylate Transporter-2 into Extracellular Space (MAR11785)
   H+ [extracellular] + 2-oxobutyrate [extracellular] <=> 2-oxobutyrate [cytosol] + H+ [cytosol]
   Genes: V3C99_014960 or V3C99_014962
   Evidence: PMID 9786900, 17502341

3042. MAR05348
   2-oxobutyrate [cytosol] + H+ [cytosol] => 2-oxobutyrate [mitochondria] + H+ [mitochondria]
   Genes: V3C99_014960 or V3C99_014962
   Evidence: PMID 12107270, 12739169, 12829793, 17245649, 18375207, 8476015, 8557697, 9786900

3043. MAR05349
   2-oxobutyrate [mitochondria] + H+ [inner mitochondria] => 2-oxobutyrate [cytosol] + H+ [mitochondria]
   Genes: V3C99_014960 or V3C99_014962
   Evidence: PMID 17603022, 6240978, 7876265

3044. Transport in via Sodium Symport into Extracellular Space (MAR11791)
   Na+ [extracellular] + selenomethionine [extracellular] => Na+ [cytosol] + selenomethionine [cytosol]
   Genes: (V3C99_017307 and V3C99_017463) or V3C99_017463
   Evidence: PMID 2723818

3045. Assumed Passive Diffusion into Extracellular Space (MAR11960)
   selenomethionine [extracellular] <=> selenomethionine [cytosol]

3046. Transport (ATP-Dependent) into Extracellular Space (MAR11792), EC 3.6.3.44
   (18R)-HEPE [cytosol] + ATP [cytosol] + H2O [cytosol] => ADP [cytosol] + H+ [cytosol] + Pi [cytosol] + (18R)-HEPE [extracellular]
   Genes: V3C99_017265
   Evidence: PMID 18353444, 23945567

3047. Transport (ATP-Dependent) into Extracellular Space (MAR11793)
   5(S)-HEPE [cytosol] + ATP [cytosol] + H2O [cytosol] => ADP [cytosol] + H+ [cytosol] + Pi [cytosol] + 5(S)-HEPE [extracellular]
   Genes: V3C99_017265
   Evidence: PMID 18353444, 23945567

3048. Transport (ATP-Dependent) into Extracellular Space (MAR11794), EC 3.6.3.44
   5,15-DiHETE [cytosol] + ATP [cytosol] + H2O [cytosol] => ADP [cytosol] + H+ [cytosol] + Pi [cytosol] + 5,15-DiHETE [extracellular]
   Genes: V3C99_017265
   Evidence: PMID 18353444, 23945567

3049. Transport (ATP-Dependent) into Extracellular Space (MAR11795)
   15-deoxy-prostaglandin J2 [cytosol] + ATP [cytosol] + H2O [cytosol] => ADP [cytosol] + H+ [cytosol] + Pi [cytosol] + 15-deoxy-prostaglandin J2 [extracellular]
   Genes: V3C99_017265
   Evidence: PMID 12835412, 18353444

3050. Transport (ATP-Dependent) into Extracellular Space (MAR11796), EC 3.6.3.44
   11-dehydro-thromboxane B2 [cytosol] + ATP [cytosol] + H2O [cytosol] => ADP [cytosol] + H+ [cytosol] + Pi [cytosol] + 11-dehydro-thromboxane B2 [extracellular]
   Genes: V3C99_017265
   Evidence: PMID 12835412, 18353444

3051. Transport by Ent1/Ent2 into Extracellular Space (MAR11801)
   quinonoid dihydrobiopterin [extracellular] <=> quinonoid dihydrobiopterin [cytosol]
   Genes: V3C99_006581 or V3C99_006620 or V3C99_008875 or V3C99_017588 or V3C99_018903
   Evidence: PMID 20956085

3052. Export Mediated by ATP Binding Cassette (ABC) Transporters (MAR11802), EC 3.6.3.44
   ATP [cytosol] + H2O [cytosol] + sphingosine-1-phosphate [cytosol] => ADP [cytosol] + H+ [cytosol] + Pi [cytosol] + sphingosine-1-phosphate [extracellular]
   Genes: V3C99_017265

3053. Transport by ABCa11 into Extracellular Space (MAR11809)
   5,10-methylene-THF [cytosol] + ATP [cytosol] + H2O [cytosol] => ADP [cytosol] + H+ [cytosol] + Pi [cytosol] + 5,10-methylene-THF [extracellular]
   Genes: V3C99_006669 or V3C99_010198 or V3C99_017265 or V3C99_019165
   Evidence: PMID 21568705

3054. Transport of Isobutyrylglycine into Cytosol (MAR11816)
   isobutyrylglycine [mitochondria] => isobutyrylglycine [cytosol]
   Evidence: PMID 20836999

3055. Transport of Isobutyrylglycine into Extracellular Space (MAR11817), EC 3.1.2.2
   isobutyrylglycine [cytosol] => isobutyrylglycine [extracellular]
   Evidence: PMID 20836999

3056. Transport of N-Acetyl-L-Cysteine into Cytosol (MAR11819)
   N-acetyl-L-cysteine [mitochondria] <=> N-acetyl-L-cysteine [cytosol]

3057. Transport of N-Acetyl-L-Cysteine into Extracellular Space (MAR11820)
   N-acetyl-L-cysteine [cytosol] <=> N-acetyl-L-cysteine [extracellular]

3058. Transport of Trans-4-Coumarate, Mitochondrial (MAR11822)
   4-coumarate [mitochondria] <=> 4-coumarate [cytosol]

3059. Transport of 4-Hydroxybenzoate, Extracellular Space (MAR11824)
   4-hydroxybenzoate [cytosol] => 4-hydroxybenzoate [extracellular]

3060. Transport of Succinic Semialdehyde, Mitochondrial (MAR11825)
   succinate semialdehyde [mitochondria] <=> succinate semialdehyde [cytosol]

3061. Transport of Succinic Semialdehyde, Extracellular Space (MAR11826), EC 3.1.2.2
   succinate semialdehyde [cytosol] <=> succinate semialdehyde [extracellular]

3062. Transport of 15(R)-HEPE, Endoplasmatic Reticulum, Active Transport (MAR11828)
   15(R)-HEPE [endoplasmic reticulum] + ATP [endoplasmic reticulum] + H2O [endoplasmic reticulum] => 15(R)-HEPE [cytosol] + ADP [endoplasmic reticulum] + H+ [endoplasmic reticulum] + Pi [endoplasmic reticulum]
   Evidence: PMID 24653705, 9831619, 5555776, 23104810

3063. Transport of 15(R)-HEPE, Extracellular Space, Active Transport (MAR11829), EC 3.1.2.2
   15(R)-HEPE [cytosol] + ATP [cytosol] + H2O [cytosol] => ADP [cytosol] + H+ [cytosol] + Pi [cytosol] + 15(R)-HEPE [extracellular]
   Evidence: PMID 24653705, 9831619, 5555776, 23104810

3064. Transport of Succinic Semialdehyde, Mitochondrial (MAR11831)
   ecgonine-methyl ester [endoplasmic reticulum] <=> ecgonine-methyl ester [cytosol]

3065. Transport of Succinic Semialdehyde, Extracellular Space (MAR11832)
   ecgonine-methyl ester [cytosol] <=> ecgonine-methyl ester [extracellular]

3066. Transport of 12 Hydroxy Arachidonic Acid, Endoplasmatic Reticulum, Active Transport (MAR11834)
   12-hydroxy-arachidonate [endoplasmic reticulum] + ATP [endoplasmic reticulum] + H2O [endoplasmic reticulum] => ADP [endoplasmic reticulum] + H+ [endoplasmic reticulum] + Pi [endoplasmic reticulum] + 12-hydroxy-arachidonate [cytosol]
   Evidence: PMID 9831619, 5555776, 23104810

3067. Transport of 12 Hydroxy Arachidonic Acid, Extracellular Space, Active Transport (MAR11835)
   ATP [cytosol] + H2O [cytosol] + 12-hydroxy-arachidonate [cytosol] => ADP [cytosol] + H+ [cytosol] + Pi [cytosol] + 12-hydroxy-arachidonate [extracellular]
   Evidence: PMID 9831619, 5555776, 23104810

3068. Transport of 18 Hydroxy Arachidonic Acid, Endoplasmatic Reticulum, Active Transport (MAR11837)
   18-hydroxy-arachidonate [endoplasmic reticulum] + ATP [endoplasmic reticulum] + H2O [endoplasmic reticulum] => ADP [endoplasmic reticulum] + H+ [endoplasmic reticulum] + Pi [endoplasmic reticulum] + 18-hydroxy-arachidonate [cytosol]
   Evidence: PMID 9831619, 5555776, 23104810

3069. Transport of 18 Hydroxy Arachidonic Acid, Extracellular Space, Active Transport (MAR11838)
   ATP [cytosol] + H2O [cytosol] + 18-hydroxy-arachidonate [cytosol] => ADP [cytosol] + H+ [cytosol] + Pi [cytosol] + 18-hydroxy-arachidonate [extracellular]
   Evidence: PMID 9831619, 5555776, 23104810

3070. Transport of Squalene, Endoplasmatic Reticulum, within Chylomicron (MAR11840)
   squalene [endoplasmic reticulum] => squalene [cytosol]
   Evidence: PMID 10998465

3071. Transport of Squalene, Extracellular Space, within Chylomicron (MAR11841)
   squalene [cytosol] => squalene [extracellular]
   Evidence: PMID 10998465

3072. Transport of 5-Guanidino-2-Oxopentanoic Acid, Peroxisomal (MAR11845)
   5-guanidino-2-oxopentanoate [peroxisome] <=> 5-guanidino-2-oxopentanoate [cytosol]

3073. Transport of 5-Guanidino-2-Oxopentanoic Acid, Extracellular (MAR11846)
   5-guanidino-2-oxopentanoate [cytosol] <=> 5-guanidino-2-oxopentanoate [extracellular]

3074. Transport of 3Beta-Hydroxyandrost-5-En-17-One (MAR11849)
   ATP [cytosol] + dehydroepiandrosterone [cytosol] + H2O [cytosol] => ADP [cytosol] + H+ [cytosol] + Pi [cytosol] + dehydroepiandrosterone [extracellular]
   Evidence: PMID 15448171

3075. Transport of 16Alpha-Hydroxydehydroepiandrosterone, Endoplasmatic Reticulum (MAR11851)
   16alpha-hydroxydehydroepiandrosterone [endoplasmic reticulum] + ATP [cytosol] + H2O [cytosol] => ADP [cytosol] + H+ [cytosol] + Pi [cytosol] + 16alpha-hydroxydehydroepiandrosterone [cytosol]
   Evidence: PMID 15290871

3076. Transport of 16Alpha-Hydroxydehydroepiandrosterone, Extracellular (MAR11758)
   ATP [cytosol] + H2O [cytosol] + 16alpha-hydroxydehydroepiandrosterone [cytosol] => ADP [cytosol] + H+ [cytosol] + Pi [cytosol] + 16alpha-hydroxydehydroepiandrosterone [extracellular]
   Genes: V3C99_006669 or V3C99_010198
   Evidence: PMID 15290871

3077. Transport of 5Alpha-Androstane-3, 17-Dione, Endoplasmatic Reticulum (MAR11854)
   5alpha-androstane-3,17-dione [endoplasmic reticulum] + ATP [cytosol] + H2O [cytosol] => 5alpha-androstane-3,17-dione [cytosol] + ADP [cytosol] + H+ [cytosol] + Pi [cytosol]
   Evidence: PMID 15290871

3078. Transport of 5Alpha-Androstane-3, 17-Dione, Extracellular (MAR11760)
   5alpha-androstane-3,17-dione [cytosol] + ATP [cytosol] + H2O [cytosol] => ADP [cytosol] + H+ [cytosol] + Pi [cytosol] + 5alpha-androstane-3,17-dione [extracellular]
   Genes: V3C99_006669 or V3C99_010198
   Evidence: PMID 15290871

3079. Transport of Estrone, Extracellular (MAR11857)
   ATP [cytosol] + estrone [cytosol] + H2O [cytosol] => ADP [cytosol] + H+ [cytosol] + Pi [cytosol] + estrone [extracellular]
   Evidence: PMID 15290871, 11105986

3080. Transport of 2-Hydroxyestrone, Extracellular (MAR11859)
   2-hydroxyestrone [cytosol] + ATP [cytosol] + H2O [cytosol] => ADP [cytosol] + H+ [cytosol] + Pi [cytosol] + 2-hydroxyestrone [extracellular]
   Evidence: PMID 15290871, 11105986

3081. Transport of Cholesterol-Ester-Palm, Endoplasmatic Reticulum, within Lipoproteins (MAR11872)
   cholesterol-ester-palm [endoplasmic reticulum] => cholesterol-ester-palm [cytosol]
   Evidence: PMID 10998465

3082. Transport of Cholesterol-Ester-Palm, Extracellular Space, within Lipoproteins (MAR11873)
   cholesterol-ester-palm [cytosol] => cholesterol-ester-palm [extracellular]
   Evidence: PMID 10998465

3083. Transport of (24S)-24-Hydroxycholesterol, Endoplasmatic Reticulum, within Lipoproteins (MAR11877)
   24-hydroxycholesterol [endoplasmic reticulum] => 24-hydroxycholesterol [cytosol]
   Evidence: PMID 10998465

3084. Transport of (24S)-24-Hydroxycholesterol, Extracellular Space, within Lipoproteins (MAR11878)
   24-hydroxycholesterol [cytosol] => 24-hydroxycholesterol [extracellular]
   Evidence: PMID 10998465

3085. Transport of 25-Hydroxycholesterol, Endoplasmatic Reticulum, within Lipoproteins (MAR11882)
   25-hydroxycholesterol [endoplasmic reticulum] => 25-hydroxycholesterol [cytosol]
   Evidence: PMID 10998465

3086. Transport of 25-Hydroxycholesterol, Extracellular Space, within Lipoproteins (MAR11883)
   25-hydroxycholesterol [cytosol] => 25-hydroxycholesterol [extracellular]
   Evidence: PMID 10998465

3087. Transport of Desmosterol, Endoplasmatic Reticulum, within Lipoproteins (MAR11885)
   desmosterol [endoplasmic reticulum] => desmosterol [cytosol]
   Evidence: PMID 10998465

3088. Transport of Desmosterol, Extracellular Space, within Lipoproteins (MAR11886)
   desmosterol [cytosol] => desmosterol [extracellular]
   Evidence: PMID 10998465

3089. Transport of Cholesterol Sulfate, Extracellular Space, within Lipoproteins (MAR11888)
   cholesterol-sulfate [cytosol] => cholesterol-sulfate [extracellular]
   Evidence: PMID 10998465

3090. Transport of 3-Iodo-L-Tyrosine (MAR11890)
   3-iodo-L-tyrosine [cytosol] + Na+ [extracellular] <=> Na+ [cytosol] + 3-iodo-L-tyrosine [extracellular]

3091. Transport of 3, 5-Diiodo-L-Tyrosine (MAR11892)
   3,5-diiodo-L-tyrosine [cytosol] + Na+ [extracellular] <=> Na+ [cytosol] + 3,5-diiodo-L-tyrosine [extracellular]

3092. Transport of 13-Cis-Retinoate (MAR11894)
   13-cis-retinoate [cytosol] <=> 13-cis-retinoate [extracellular]

3093. Transport of 9-Cis-Retinoate (MAR11896)
   9-cis-retinoate [cytosol] <=> 9-cis-retinoate [extracellular]

3094. 2, 5-Dihydroxybenzoate Diffusion, Cytosol (MAR11900)
   2,5-dihydroxybenzoate [cytosol] <=> 2,5-dihydroxybenzoate [extracellular]

3095. Formyl-N-Acetyl-5-Methoxykynurenamine Diffusion, Cytosol (MAR11903)
   formyl-N-acetyl-5-methoxykynurenamine [cytosol] <=> formyl-N-acetyl-5-methoxykynurenamine [extracellular]

3096. Peroxynitrite Diffusion, Cytosol (MAR11905)
   peroxynitrite [cytosol] <=> peroxynitrite [extracellular]
   Evidence: PMID 19267456

3097. Transport of HomocysteineThiolactone (MAR11913)
   homocysteine-thiolactone [cytosol] <=> homocysteine-thiolactone [extracellular]
   Evidence: PMID 22406444

3098. Transport (ATP-Dependent) into Extracellular Space (MAR11915)
   ATP [cytosol] + gamma-glutamyl-cysteine [cytosol] + H2O [cytosol] => ADP [cytosol] + H+ [cytosol] + Pi [cytosol] + gamma-glutamyl-cysteine [extracellular]
   Evidence: PMID 12897433

3099. Melatonin Diffusion, Cytosol (MAR11919)
   melatonin [cytosol] => melatonin [extracellular]
   Evidence: PMID 15649735

3100. 6-Hydroxymelatonin Diffusion, Cytosol (MAR11921)
   6-hydroxymelatonin [cytosol] => 6-hydroxymelatonin [extracellular]

3101. Assumed Passive Diffusion into Extracellular Space (MAR11924)
   picolinic acid [cytosol] <=> picolinic acid [extracellular]

3102. Assumed Passive Diffusion into Extracellular Space (MAR11928)
   uroporphyrin I [cytosol] <=> uroporphyrin I [extracellular]

3103. Assumed Passive Diffusion into Extracellular Space (MAR11931)
   porphobilinogen [cytosol] <=> porphobilinogen [extracellular]

3104. Assumed Passive Diffusion into Extracellular Space (MAR11935)
   propane-1,2-diol [cytosol] <=> propane-1,2-diol [extracellular]

3105. Assumed Passive Diffusion into Extracellular Space (MAR11937)
   S-adenosylmethioninamine [cytosol] <=> S-adenosylmethioninamine [extracellular]
   Evidence: PMID 12031851

3106. Assumed Passive Diffusion into Extracellular Space (MAR11939)
   L-xylulose [cytosol] <=> L-xylulose [extracellular]

3107. Assumed Passive Diffusion into Extracellular Space (MAR11941)
   D-xylulose [cytosol] <=> D-xylulose [extracellular]

3108. Assumed Passive Diffusion into Extracellular Space (MAR11943)
   D-gluconic acid [cytosol] <=> D-gluconic acid [extracellular]

3109. Assumed Passive Diffusion into Extracellular Space (MAR11944)
   malonic-dialdehyde [cytosol] <=> malonic-dialdehyde [extracellular]
   Evidence: PMID 7132582

3110. Assumed Passive Diffusion into Extracellular Space (MAR11946)
   Methanethiol [cytosol] <=> Methanethiol [extracellular]

3111. Passive Diffusion into Extracellular Space (MAR11948)
   hexadecenoylcarnitine(9) [cytosol] <=> hexadecenoylcarnitine(9) [extracellular]
   Evidence: PMID 26037250

3112. Assumed Passive Diffusion into Extracellular Space (MAR11950)
   imidazole-4-acetate [extracellular] <=> imidazole-4-acetate [cytosol]

3113. Passive Diffusion into Extracellular Space (MAR11958)
   sphinganine [extracellular] <=> sphinganine [cytosol]
   Evidence: PMID 16009329, 25133174

3114. MAR08737
   sphinganine [cytosol] <=> sphinganine [endoplasmic reticulum]

3115. Sphinganine Intracellular Transport (MAR12100)
   sphinganine [cytosol] <=> sphinganine [nucleus]

3116. Sphinganine Intracellular Transport (MAR12101)
   sphinganine [cytosol] <=> sphinganine [Golgi apparatus]

3117. Assumed Passive Diffusion into Extracellular Space (MAR11963)
   2-arachidonoylglycerol [cytosol] <=> 2-arachidonoylglycerol [extracellular]
   Evidence: PMID 16808043, 25817877

3118. Assumed Passive Diffusion into Extracellular Space (MAR11964)
   calcitriol [cytosol] => calcitriol [extracellular]

3119. Transport (ATP-Dependent) into Extracellular Space (MAR11968)
   12,13-hydroxyoctadec-9(z)-enoate [cytosol] + ATP [cytosol] + H2O [cytosol] => ADP [cytosol] + H+ [cytosol] + Pi [cytosol] + 12,13-hydroxyoctadec-9(z)-enoate [extracellular]
   Evidence: PMID 9831619, 5555776, 23104810

3120. Transport (ATP-Dependent) into Extracellular Space (MAR11970)
   9,10-hydroxyoctadec-12(Z)-enoate [cytosol] + ATP [cytosol] + H2O [cytosol] => ADP [cytosol] + H+ [cytosol] + Pi [cytosol] + 9,10-hydroxyoctadec-12(Z)-enoate [extracellular]
   Evidence: PMID 9831619, 5555776, 23104810

3121. Transport to Extracellular Space (MAR11973)
   fructose-1,6-bisphosphate [cytosol] <=> fructose-1,6-bisphosphate [extracellular]

3122. Transport of Cocaine (MAR11976)
   cocaine [extracellular] <=> cocaine [cytosol]

3123. Transport of Cocaine, Endoplasmic Reticulum (MAR11977)
   cocaine [cytosol] <=> cocaine [endoplasmic reticulum]

3124. Transport of 5-Amino-2-Oxopentanoic Acid, Peroxisome (MAR11980)
   5-amino-2-oxopentanoic acid [peroxisome] <=> 5-amino-2-oxopentanoic acid [cytosol]

3125. Transport of 5-Amino-2-Oxopentanoic Acid, Extracellular (MAR11979)
   5-amino-2-oxopentanoic acid [cytosol] <=> 5-amino-2-oxopentanoic acid [extracellular]

3126. Transport of Lanosterol, Endoplasmic Reticulum (MAR11981)
   lanosterol [endoplasmic reticulum] => lanosterol [cytosol]

3127. Transport of Lanosterol (MAR11972)
   lanosterol [cytosol] => lanosterol [extracellular]
   Evidence: PMID 10998465

3128. Transport of Apo B, Extracellular (MAR11986)
   apoB100 [cytosol] <=> apoB100 [extracellular]

3129. Transport of Apo C1, Extracellular (MAR11989)
   apoC1 [cytosol] <=> apoC1 [extracellular]

3130. Transport of Apo C2, Extracellular (MAR11992)
   apoC2 [cytosol] <=> apoC2 [extracellular]

3131. Transport of Apo C3, Extracellular (MAR11995)
   apoC3 [cytosol] <=> apoC3 [extracellular]

3132. Transport of Apo E, Extracellular (MAR11998)
   apoE [cytosol] <=> apoE [extracellular]

3133. Dopamine 4-0-Sulfate Transport (Diffusion) (MAR12006)
   Dopamine 4-O-Sulphate [cytosol] => Dopamine 4-O-Sulphate [extracellular]
   Evidence: PMID 23826355

3134. Dopamine 4-O-Glucuronide Transport (MAR12008), EC 3.6.3.44
   ATP [cytosol] + H2O [cytosol] + Dopamine-4-O-Glucuronide [cytosol] => ADP [cytosol] + H+ [cytosol] + Pi [cytosol] + Dopamine-4-O-Glucuronide [extracellular]
   Genes: V3C99_017265

3135. Dopamine 3-O-Glucuronide Transport (MAR12010), EC 3.6.3.44
   ATP [cytosol] + H2O [cytosol] + Dopamine-3-O-Glucuronide [cytosol] => ADP [cytosol] + H+ [cytosol] + Pi [cytosol] + Dopamine-3-O-Glucuronide [extracellular]
   Genes: V3C99_017265
   Evidence: PMID 8640791

3136. Transport of 5-S-Glutathionyl-L-Dopa (MAR12013), EC 3.6.3.44
   5-S-glutathionyl-L-dopa [cytosol] + ATP [cytosol] + H2O [cytosol] => ADP [cytosol] + H+ [cytosol] + Pi [cytosol] + 5-S-glutathionyl-L-dopa [extracellular]
   Genes: V3C99_005336 or V3C99_017265
   Evidence: PMID 9164836

3137. Transport of 5-S-Cysteinyldopa (MAR12016)
   5-S-cysteinyldopa [cytosol] <=> 5-S-cysteinyldopa [extracellular]

3138. Transport of 4-S-Glutathionyl-5, 6-Dihydroxyindoline (MAR12025)
   ATP [cytosol] + H2O [cytosol] + 4-S-Glutathionyl-5,6-Dihydroxyindoline [cytosol] => ADP [cytosol] + H+ [cytosol] + Pi [cytosol] + 4-S-Glutathionyl-5,6-Dihydroxyindoline [extracellular]

3139. Transport of 5-S-Cysteinyldopamine (MAR12027)
   5-S-Cysteinyldopamine [cytosol] <=> 5-S-Cysteinyldopamine [extracellular]

3140. Transport of 5-S-Glutathionyl-Dopamine (MAR12029), EC 3.6.3.44
   5-S-glutathionyl-dopamine [cytosol] + ATP [cytosol] + H2O [cytosol] => ADP [cytosol] + H+ [cytosol] + Pi [cytosol] + 5-S-glutathionyl-dopamine [extracellular]
   Genes: V3C99_005336 or V3C99_017265

3141. Transport of 6, 7-Dihydroxy-1, 2, 3, 4-Tetrahydroisoquinoline (MAR12031)
   6,7-dihydroxy-1,2,3,4-tetrahydroisoquinoline [cytosol] <=> 6,7-dihydroxy-1,2,3,4-tetrahydroisoquinoline [extracellular]
   Evidence: PMID 8420138

3142. Transport of 6, 7-Dihydroxy-1, 2, 3, 4-Tetrahydroisoquinoline (MAR12033)
   1,2-dehydrosalsolinol [cytosol] <=> 1,2-dehydrosalsolinol [extracellular]
   Evidence: PMID 8420138

3143. Ganglioside Ga1 (Asialo Gm1) Endocytosis (MAR12045)
   GA1 [extracellular] => GA1 [lysosome]

3144. Ganglioside Gm1A Endocytosis (MAR12046)
   GM1alpha [extracellular] => GM1alpha [lysosome]

3145. Ganglioside Gm2A Endocytosis (MAR12047)
   GM2alpha [extracellular] => GM2alpha [lysosome]

3146. Lactosylceramide Endocytosis (MAR12048)
   Galactosyl Glucosyl Ceramide [extracellular] => Galactosyl Glucosyl Ceramide [Golgi apparatus]

3147. Lactosylceramide Endocytosis (MAR12049)
   Galactosyl Glucosyl Ceramide [extracellular] => Galactosyl Glucosyl Ceramide [lysosome]

3148. Ganglioside Gd3 Endocytosis (MAR12051)
   GD3 [extracellular] => GD3 [Golgi apparatus]

3149. Ganglioside Gd3 Endocytosis (MAR12052)
   GD3 [extracellular] => GD3 [lysosome]

3150. Transport of Gd3, Lysosomal (MAR12122)
   GD3 [lysosome] => GD3 [cytosol]

3151. Transport of Gd3, Mitochondrial (MAR12123)
   GD3 [cytosol] => GD3 [mitochondria]

3152. Ganglioside Gm1 Endocytosis (MAR12057)
   Ganglioside Gm1 [extracellular] => Ganglioside Gm1 [Golgi apparatus]

3153. Ganglioside Gm1 Endocytosis (MAR12058)
   Ganglioside Gm1 [extracellular] => Ganglioside Gm1 [lysosome]

3154. Ganglioside Gm2 Endocytosis (MAR12059)
   GM2 [extracellular] => GM2 [Golgi apparatus]

3155. Ganglioside Gm2 Endocytosis (MAR12060)
   GM2 [extracellular] => GM2 [lysosome]

3156. Ammonia Er Transport, Diffusion (MAR12089)
   NH4+ [cytosol] <=> NH4+ [endoplasmic reticulum]

3157. Omega Hydroxy Testosterone Transport (MAR12090)
   19-hydroxytestosterone [cytosol] <=> 19-hydroxytestosterone [endoplasmic reticulum]

3158. UDPgalactose Transport (Nuclear) (MAR12091)
   UDP-galactose [cytosol] => UDP-galactose [nucleus]

3159. UDPgalactose Transport, Endoplasmatic Reticulum (MAR12092)
   UDP-galactose [cytosol] => UDP-galactose [endoplasmic reticulum]

3160. Fatty Acid Intracellular Transport, Mitochondrial (MAR12093)
   (9Z,12Z,15Z,18Z)-tetracosatetraenoyl-CoA [cytosol] <=> (9Z,12Z,15Z,18Z)-tetracosatetraenoyl-CoA [mitochondria]

3161. Fatty Acid Intracellular Transport, Mitochondrial (MAR12094)
   (6Z,9Z,12Z,15Z,18Z)-tetracosapentaenoyl-CoA [cytosol] <=> (6Z,9Z,12Z,15Z,18Z)-tetracosapentaenoyl-CoA [mitochondria]

3162. Fatty Acid Intracellular Transport, Mitochondrial (MAR12095)
   (9Z,12Z,15Z,18Z,21Z)-tetracosapentaenoyl-CoA [cytosol] <=> (9Z,12Z,15Z,18Z,21Z)-tetracosapentaenoyl-CoA [mitochondria]

3163. Phytoceramide Transport, Golgi Apparatus (MAR12098)
   Phytoceramide [cytosol] => Phytoceramide [Golgi apparatus]

3164. Phytoceramide Transport, Endoplasmatic Reticulum (MAR12099)
   Phytoceramide [cytosol] => Phytoceramide [endoplasmic reticulum]

3165. Sphingosine Intracellular Transport (MAR12102)
   sphingosine [cytosol] <=> sphingosine [nucleus]

3166. Sphingosine Intracellular Transport (MAR12103)
   sphingosine [cytosol] <=> sphingosine [Golgi apparatus]

3167. Dihydroceramide Transport, Golgi Apparatus (MAR12107)
   dihydroceramide pool [cytosol] => dihydroceramide pool [Golgi apparatus]

3168. Dihydroceramide Transport, Endoplasmatic Reticulum (MAR12108)
   dihydroceramide pool [cytosol] => dihydroceramide pool [endoplasmic reticulum]

3169. Phytosphingosine Transport, from Golgi to Cytosol (Flippase?) (MAR12109)
   phytosphingosine [Golgi apparatus] => phytosphingosine [cytosol]

3170. Phytosphingosine Transport, from Er to Cytosol (Flippase?) (MAR12110)
   phytosphingosine [endoplasmic reticulum] => phytosphingosine [cytosol]

3171. Transport of 3, 4-Dihydroxyphenylethanol via Passive Diffusion (MAR12113)
   3,4-Dihydroxyphenylethanol [extracellular] <=> 3,4-Dihydroxyphenylethanol [cytosol]

3172. Galactocerebroside Intracellular Transport (MAR12115)
   D-galactosyl-N-acylsphingosine [cytosol] <=> D-galactosyl-N-acylsphingosine [endoplasmic reticulum]

3173. Galactocerebroside Intracellular Transport (MAR12116)
   D-galactosyl-N-acylsphingosine [cytosol] <=> D-galactosyl-N-acylsphingosine [nucleus]

3174. Ceramide Transport Protei (MAR12117)
   ceramide pool [cytosol] <=> ceramide pool [nucleus]

3175. Transport of Gd1A (MAR12118)
   GD1a [Golgi apparatus] => GD1a [cytosol]

3176. Transport of Gd1A (MAR12119)
   GD1a [cytosol] => GD1a [nucleus]

3177. ADP/ATP Transporter, Golgi (MAR12120)
   ADP [Golgi apparatus] + ATP [cytosol] => ADP [cytosol] + ATP [Golgi apparatus]

3178. Transport of Gd1B (MAR12121)
   GD1b [cytosol] <=> GD1b [lysosome]

3179. Adenosine 3', 5'-Bisphosphate Lysosome Transport (MAR12124)
   PAP [lysosome] => PAP [cytosol]

3180. Glucuronidated bile acid excretion (CA-24G) (MAR12169)
   ATP [cytosol] + H2O [cytosol] + Cholic acid-24glucuronide, CA-24G [cytosol] => ADP [cytosol] + H+ [cytosol] + Pi [cytosol] + Cholic acid-24glucuronide, CA-24G [extracellular]
   Genes: V3C99_017265
   Evidence: PMID 10529008, 25210150

3181. Glucuronidated Compound Transport (CA-24G) (MAR12170)
   Cholic acid-24glucuronide, CA-24G [cytosol] <=> Cholic acid-24glucuronide, CA-24G [endoplasmic reticulum]

3182. Glucuronidated bile acid excretion (CDCA-24G) (MAR12176)
   ATP [cytosol] + H2O [cytosol] + Chenodeoxycholic acid-24glucuronide, CDCA-24G [cytosol] => ADP [cytosol] + H+ [cytosol] + Pi [cytosol] + Chenodeoxycholic acid-24glucuronide, CDCA-24G [extracellular]
   Genes: V3C99_006669 or V3C99_010198 or V3C99_017265
   Evidence: PMID 10529008, 25210150

3183. Glucuronidated Compound Transport (CDCA-24G) (MAR12177)
   Chenodeoxycholic acid-24glucuronide, CDCA-24G [cytosol] <=> Chenodeoxycholic acid-24glucuronide, CDCA-24G [endoplasmic reticulum]

3184. Glucuronidated bile acid excretion (CDCA-3G) (MAR12180)
   ATP [cytosol] + H2O [cytosol] + Chenodeoxycholic acid-3glucuronide, CDCA-3G [cytosol] => ADP [cytosol] + H+ [cytosol] + Pi [cytosol] + Chenodeoxycholic acid-3glucuronide, CDCA-3G [extracellular]
   Genes: V3C99_006669 or V3C99_010198 or V3C99_017265
   Evidence: PMID 10529008, 25210150

3185. Glucuronidated Compound Transport (CDCA-3G) (MAR12181)
   Chenodeoxycholic acid-3glucuronide, CDCA-3G [cytosol] <=> Chenodeoxycholic acid-3glucuronide, CDCA-3G [endoplasmic reticulum]

3186. Glucuronidated bile acid excretion (DCA-24g) (MAR12189)
   ATP [cytosol] + H2O [cytosol] + Deoxycholic acid-24glucuronide, CDA-24G [cytosol] => ADP [cytosol] + H+ [cytosol] + Pi [cytosol] + Deoxycholic acid-24glucuronide, CDA-24G [extracellular]
   Genes: V3C99_006669 or V3C99_010198 or V3C99_017265
   Evidence: PMID 10529008, 25210150

3187. Glucuronidated Compound Transport (DCA-24g) (MAR12190)
   Deoxycholic acid-24glucuronide, CDA-24G [cytosol] <=> Deoxycholic acid-24glucuronide, CDA-24G [endoplasmic reticulum]

3188. Glucuronidated bile acid excretion (DCA-3G) (MAR12193)
   ATP [cytosol] + H2O [cytosol] + Deoxycholic acid-3glucuronide, CDA-3G [cytosol] => ADP [cytosol] + H+ [cytosol] + Pi [cytosol] + Deoxycholic acid-3glucuronide, CDA-3G [extracellular]
   Genes: V3C99_006669 or V3C99_010198 or V3C99_017265
   Evidence: PMID 10529008, 25210150

3189. Glucuronidated Compound Transport (DCA-3G) (MAR12194)
   Deoxycholic acid-3glucuronide, CDA-3G [cytosol] <=> Deoxycholic acid-3glucuronide, CDA-3G [endoplasmic reticulum]

3190. Glucuronidated bile acid excretion (HCA-24G) (MAR12248)
   ATP [cytosol] + H2O [cytosol] + Hyocholic acid-24glucuronide, HCA-24G [cytosol] => ADP [cytosol] + H+ [cytosol] + Pi [cytosol] + Hyocholic acid-24glucuronide, HCA-24G [extracellular]
   Genes: V3C99_006669 or V3C99_010198 or V3C99_017265
   Evidence: PMID 10529008, 25210150

3191. Glucuronidated Compound Transport (HCA-24G) (MAR12249)
   Hyocholic acid-24glucuronide, HCA-24G [cytosol] <=> Hyocholic acid-24glucuronide, HCA-24G [endoplasmic reticulum]

3192. Glucuronidated bile acid excretion (HCA-6G) (MAR12252)
   ATP [cytosol] + H2O [cytosol] + Hyocholic acid-6glucuronide, HCA-6G [cytosol] => ADP [cytosol] + H+ [cytosol] + Pi [cytosol] + Hyocholic acid-6glucuronide, HCA-6G [extracellular]
   Genes: V3C99_006669 or V3C99_010198 or V3C99_017265
   Evidence: PMID 10529008, 25210150

3193. Glucuronidated Compound Transport (HCA-6G) (MAR12253)
   Hyocholic acid-6glucuronide, HCA-6G [cytosol] <=> Hyocholic acid-6glucuronide, HCA-6G [endoplasmic reticulum]

3194. Glucuronidated bile acid excretion (HDCA-24G) (MAR12256)
   ATP [cytosol] + H2O [cytosol] + Hyodeoxycholic acid-24glucuronide, HDCA-24G [cytosol] => ADP [cytosol] + H+ [cytosol] + Pi [cytosol] + Hyodeoxycholic acid-24glucuronide, HDCA-24G [extracellular]
   Genes: V3C99_006669 or V3C99_010198 or V3C99_017265
   Evidence: PMID 10529008, 25210150

3195. Glucuronidated Compound Transport (HDCA-24G) (MAR12257)
   Hyodeoxycholic acid-24glucuronide, HDCA-24G [cytosol] <=> Hyodeoxycholic acid-24glucuronide, HDCA-24G [endoplasmic reticulum]

3196. Glucuronidated bile acid excretion (HDCA-6G) (MAR12260)
   ATP [cytosol] + H2O [cytosol] + Hyodeoxycholic acid-6glucuronide, HDCA-6G [cytosol] => ADP [cytosol] + H+ [cytosol] + Pi [cytosol] + Hyodeoxycholic acid-6glucuronide, HDCA-6G [extracellular]
   Genes: V3C99_006669 or V3C99_010198 or V3C99_017265
   Evidence: PMID 10529008, 25210150

3197. Glucuronidated Compound Transport (HDCA-6G) (MAR12261)
   Hyodeoxycholic acid-6glucuronide, HDCA-6G [cytosol] <=> Hyodeoxycholic acid-6glucuronide, HDCA-6G [endoplasmic reticulum]

3198. Glucuronidated bile acid excretion (LCA-24G) (MAR12274)
   ATP [cytosol] + H2O [cytosol] + Lithocholic acid-24glucuronide, CDCA-24G [cytosol] => ADP [cytosol] + H+ [cytosol] + Pi [cytosol] + Lithocholic acid-24glucuronide, CDCA-24G [extracellular]
   Genes: V3C99_006669 or V3C99_010198 or V3C99_017265
   Evidence: PMID 10529008, 25210150

3199. Glucuronidated Compound Transport (LCA-24G) (MAR12275)
   Lithocholic acid-24glucuronide, CDCA-24G [cytosol] <=> Lithocholic acid-24glucuronide, CDCA-24G [endoplasmic reticulum]

3200. Glucuronidated bile acid excretion (LCA-3G) (MAR12278)
   ATP [cytosol] + H2O [cytosol] + Lithocholic acid-3glucuronide, CDCA-3G [cytosol] => ADP [cytosol] + H+ [cytosol] + Pi [cytosol] + Lithocholic acid-3glucuronide, CDCA-3G [extracellular]
   Genes: V3C99_006669 or V3C99_010198 or V3C99_017265
   Evidence: PMID 10529008, 25210150

3201. Glucuronidated Compound Transport (LCA-3G) (MAR12279)
   Lithocholic acid-3glucuronide, CDCA-3G [cytosol] <=> Lithocholic acid-3glucuronide, CDCA-3G [endoplasmic reticulum]

3202. Bile salt transport (hyodeoxycholic acid) (MAR12283)
   hyodeoxycholate [cytosol] <=> hyodeoxycholate [endoplasmic reticulum]
   Evidence: PMID 15975683

3203. 1A25HVITD2tm (MAR13029)
   1-alpha,25-dihydroxyvitamin D2 [mitochondria] <=> 1-alpha,25-dihydroxyvitamin D2 [cytosol]

3204. 1A25HVITD2t (MAR13028)
   1-alpha,25-dihydroxyvitamin D2 [cytosol] <=> 1-alpha,25-dihydroxyvitamin D2 [extracellular]

3205. GLACtm (MAR13076)
   D-glucurono-6,3-lactone [cytosol] <=> D-glucurono-6,3-lactone [mitochondria]

3206. PIt2mi (MAR13079)
   H+ [inner mitochondria] + Pi [inner mitochondria] => H+ [mitochondria] + Pi [mitochondria]
   Genes: V3C99_008670

3207. Htmi (MAR13080)
   H+ [inner mitochondria] => H+ [mitochondria]
   Genes: V3C99_015161

3208. MAR10023
   biomass [cytosol] => biomass [extracellular]

3209. acyl-CoA pool transport (Cytosol to Peroxisome) (MAR10040)
   acyl-CoA pool [cytosol] <=> acyl-CoA pool [peroxisome]

3210. TAG-chylomicron pool transport (Cytosol to Extracellular) (MAR10042)
   TAG-chylomicron pool [cytosol] => TAG-chylomicron pool [extracellular]

3211. TAG-chylomicron pool transport (Cytosol to Lysosome) (MAR10043)
   TAG-chylomicron pool [cytosol] <=> TAG-chylomicron pool [lysosome]

3212. 1,2-diacylglycerol-LD-PC pool transport(Cytosol to Golgi apparatus) (MAR10044)
   1,2-diacylglycerol-LD-PC pool [cytosol] <=> 1,2-diacylglycerol-LD-PC pool [Golgi apparatus]

3213. 1,2-diacylglycerol-LD-PC pool transport(Cytosol to Nucleus) (MAR10045)
   1,2-diacylglycerol-LD-PC pool [cytosol] <=> 1,2-diacylglycerol-LD-PC pool [nucleus]

3214. 1,2-diacylglycerol-LD-PC pool transport(Cytosol to Extracellular) (MAR10046)
   1,2-diacylglycerol-LD-PC pool [cytosol] => 1,2-diacylglycerol-LD-PC pool [extracellular]

3215. 1,2-diacylglycerol-LD-PI pool transport(Cytosol to Extracellular) (MAR10048)
   1,2-diacylglycerol-LD-PI pool [cytosol] <=> 1,2-diacylglycerol-LD-PI pool [nucleus]

3216. CDP-diacylglycerol-CL pool transport(Cytosol to Mitochondria) (MAR10049)
   CDP-diacylglycerol-CL pool [cytosol] <=> CDP-diacylglycerol-CL pool [mitochondria]

3217. fatty acid-chylomicron pool transport(Cytosol to Extracellular) (MAR10050)
   fatty acid-chylomicron pool [cytosol] => fatty acid-chylomicron pool [extracellular]

3218. fatty acid-VLDL pool transport(Cytosol to Extracellular) (MAR10051)
   fatty acid-VLDL pool [cytosol] => fatty acid-VLDL pool [extracellular]

3219. phosphatidate-LD-PI pool transport(Cytosol to Mitochondria) (MAR10053)
   phosphatidate-LD-PI pool [cytosol] <=> phosphatidate-LD-PI pool [mitochondria]

3220. phosphatidate-LD-PI pool transport(Cytosol to Endoplasmic reticulum) (MAR10054)
   phosphatidate-LD-PI pool [cytosol] <=> phosphatidate-LD-PI pool [endoplasmic reticulum]

3221. phosphatidate-LD-PI pool transport (Cytosol to Golgi apparatus) (MAR10055)
   phosphatidate-LD-PI pool [cytosol] <=> phosphatidate-LD-PI pool [Golgi apparatus]